cyclohex-1-ene-1-carboxyl-CoA hydratase
KEGG ortholog K07534
Symbol: badK
EC: 4.2.1.-

## Reactions catalysed
* Cyclohex-1-ene-1-carbonyl-CoA + H2O <=> 2-Hydroxycyclohexane-1-carbonyl-CoA (R05600)

## Pathways
* Benzoate degradation (map00362)
* Metabolic pathways (map01100)
* Microbial metabolism in diverse environments (map01120)
* Degradation of aromatic compounds (map01220)

## Modules
* Benzoate degradation, cyclohexanecarboxylic acid =>pimeloyl-CoA (M00540)

## Cross-references
* GO: 0018811

## References
* Pelletier DA and Harwood CS. 2-Hydroxycyclohexanecarboxyl coenzyme A dehydrogenase, an enzyme characteristic of the anaerobic benzoate degradation pathway used by Rhodopseudomonas palustris. J Bacteriol 182:2753-60 (2000) doi:10.1128/JB.182.10.2753-2760.2000
* Hirakawa H et al. BadR and BadM Proteins Transcriptionally Regulate Two Operons Needed for Anaerobic Benzoate Degradation by Rhodopseudomonas palustris. Appl Environ Microbiol 81:4253-62 (2015) doi:10.1128/AEM.00377-15
